Streptomyces_clavuligerus_model_Sclav_iLT1021_xml (BioModels MODEL2408210002): Reactions with no subsystem (part 2 of 6)
Organism: Streptomyces clavuligerus
1009 reactions and 940 genes.

- H+ + (S)-3-Methyl-2-oxopentanoate + Lipoamide C8H15NOS2 → CO2 + 2mbutdhla in the cytoplasm. Rxn0029, encoded by SCLAV1401 or SCLAV1613 or SCLAV2977 or SCLAV2978 or SCLAV2997 or SCLAV2998.
- 2mbutdhla + CoA → 2-Methylbutanoyl-CoA + Dihydrolipoamide C8H17NOS2 in the cytoplasm. Rxn0030, encoded by SCLAV2979 or SCLAV2999 or SCLAV0456.
- Menaquinone 8 + 2-Methylbutanoyl-CoA → Menaquinol 8 + 3-Methylbut-2-enoyl-CoA in the cytoplasm. Rxn0040, encoded by SCLAV0917 or SCLAV1938 or SCLAV1946 or SCLAVp0938.
- ATP C10H12N5O13P3 + Bicarbonate + 3-Methylbut-2-enoyl-CoA → H+ + ADP C10H12N5O10P2 + Phosphate + 3-Methylglutaconyl-CoA in the cytoplasm. Rxn0041, encoded by SCLAV1943 or SCLAV3405 or SCLAV3406 or SCLAV3834 or SCLAV4484 or SCLAV1944.
- Menaquinone 8 + dhor_S ⇌ Menaquinol 8 + Orotate C5H3N2O4 in the cytoplasm. Rxn0227, encoded by SCLAV0711.
- 5-Phospho-alpha-D-ribose 1-diphosphate + Orotate C5H3N2O4 ⇌ Diphosphate + Orotidine 5'-phosphate in the cytoplasm. Rxn0228, encoded by SCLAV2649.
- H+ + Orotidine 5'-phosphate → CO2 + UMP C9H11N2O9P in the cytoplasm. Rxn0229, encoded by SCLAV0710.
- ATP C10H12N5O13P3 + UMP C9H11N2O9P ⇌ ADP C10H12N5O10P2 + UDP C9H11N2O12P2 in the cytoplasm. Rxn0230, encoded by SCLAV0973 or SCLAV4512.
- ATP C10H12N5O13P3 + UDP C9H11N2O12P2 ⇌ ADP C10H12N5O10P2 + UTP C9H11N2O15P3 in the cytoplasm. Rxn0231, encoded by SCLAV1778 or SCLAV1882 or SCLAV3080.
- H+ + Alpha-D-Galactose 1-phosphate + UTP C9H11N2O15P3 ⇌ Diphosphate + UDPgalactose in the cytoplasm. Rxn0013, encoded by SCLAV2256.
- UDPglucose ⇌ UDPgalactose in the cytoplasm. Rxn0012, encoded by SCLAV2255 or SCLAV2352 or SCLAV2683 or SCLAV1093 or SCLAV4282 or SCLAV5226 or SCLAV5657 or SCLAVp1278.
- H2O + UDPgalactose → 2 H+ + Alpha-D-Galactose 1-phosphate + UMP C9H11N2O9P in the cytoplasm. Rxn0744, encoded by SCLAV3178.
- H2O + UMP C9H11N2O9P → Phosphate + Uridine in the cytoplasm. Rxn0642, encoded by SCLAV3178.
- H2O + Uridine → D-Ribose + Uracil in the cytoplasm. Rxn0753, encoded by SCLAV0522 or SCLAV0523 or SCLAV0524 or SCLAV4473 or SCLAV4474.
- ATP C10H12N5O13P3 + D-Ribose → H+ + ADP C10H12N5O10P2 + Alpha-D-Ribose 5-phosphate in the cytoplasm. Rxn0005, encoded by SCLAV1237 or SCLAV1173.
- D-Ribulose 5-phosphate ⇌ Alpha-D-Ribose 5-phosphate in the cytoplasm. Rxn0125, encoded by SCLAV1799 or SCLAVp0787.
- ATP C10H12N5O13P3 + Alpha-D-Ribose 5-phosphate ⇌ H+ + AMP C10H12N5O7P + 5-Phospho-alpha-D-ribose 1-diphosphate in the cytoplasm. Rxn0224, encoded by SCLAV2244.
- 5-Phospho-alpha-D-ribose 1-diphosphate + Uracil → Diphosphate + UMP C9H11N2O9P in the cytoplasm. Rxn0248, encoded by SCLAV0717 or SCLAV3039.
- H2O + L-Glutamine + 5-Phospho-alpha-D-ribose 1-diphosphate → Diphosphate + L-Glutamate + 5-Phospho-beta-D-ribosylamine in the cytoplasm. Rxn0250, encoded by SCLAV3105.
- L-Glutamate + 4-Methyl-2-oxopentanoate → 2-Oxoglutarate + L-Leucine in the cytoplasm. Rxn0171, encoded by SCLAV0774 or SCLAV4463.
- H+ + 2-Oxoglutarate + NADPH + L-Glutamine → 2 L-Glutamate + NADP+ in the cytoplasm. Rxn0558, encoded by SCLAV1230 and SCLAV1231.
- L-Glutamate + N-Succinyl-2-L-amino-6-oxoheptanedioate → 2-Oxoglutarate + N-Succinyl-LL-2,6-diaminoheptanedioate in the cytoplasm. Rxn0182, encoded by SCLAV0798 or SCLAV0320 or SCLAV2654 or SCLAV2735 or SCLAV3875 or SCLAVp1070.
- L-Glutamate + 2-Oxo-3-hydroxy-4-phosphobutanoate ⇌ 2-Oxoglutarate + O-Phospho-4-hydroxy-L-threonine in the cytoplasm. Rxn0667, encoded by SCLAV3352.
- 2-Oxoglutarate + N2-Succinyl-L-ornithine → L-Glutamate + N2-Succinyl-L-glutamate 5-semialdehyde in the cytoplasm. Rxn0717, encoded by SCLAV0798.
- L-Glutamate + 3-Phosphohydroxypyruvate → 2-Oxoglutarate + O-Phospho-L-serine in the cytoplasm. Rxn0191, encoded by SCLAV3352.
- 2-Oxoglutarate + O2 + Taurine C2H7NO3S → H+ + CO2 + Succinate + Sulfite + Aminoacetaldehyde C2H5NO in the cytoplasm. Rxn0721, encoded by SCLAV5315.
- 5 H+ + 3 NADPH + Sulfite → 3 H2O + 3 NADP+ + Hydrogen sulfide in the cytoplasm. Rxn0720, encoded by SCLAVp1453.
- Hydrogen sulfide + O-Acetyl-L-serine → H+ + L-Cysteine + Acetate in the cytoplasm. Rxn0193, encoded by SCLAV0274 or SCLAV2020 or SCLAV2716 or SCLAV2770 or SCLAVp0292 or SCLAVp0300 or SCLAVp1477.
- ATP C10H12N5O13P3 + Acetate → ADP C10H12N5O10P2 + Acetyl phosphate in the cytoplasm. Rxn0110, encoded by SCLAV4330.
- H2O + Acetyl phosphate → H+ + Phosphate + Acetate in the cytoplasm. Rxn0111, encoded by SCLAV4525.
- Phosphate + Acetyl-CoA ⇌ CoA + Acetyl phosphate in the cytoplasm. Rxn0706, encoded by SCLAV4331.
- H2O + L-Cysteine → Ammonium + Pyruvate + Hydrogen sulfide in the cytoplasm. Rxn0061, encoded by SCLAV2869.
- Hydrogen sulfide + O-Succinyl-L-homoserine → H+ + Succinate + L-Homocysteine in the cytoplasm. Rxn0195, encoded by SCLAV3851.
- L-Homocysteine + 5mthglu ⇌ L-Methionine + thglu in the cytoplasm. Rxn0187, encoded by SCLAV5639 or SCLAVp0930 or SCLAVp1324 or SCLAV0875.
- 5-Methyltetrahydrofolate + L-Homocysteine ⇌ H+ + 5,6,7,8-Tetrahydrofolate + L-Methionine in the cytoplasm. Rxn0188, encoded by SCLAV5639 or SCLAVp0930 or SCLAVp1324 or SCLAV0875.
- ATP C10H12N5O13P3 + H2O + L-Methionine → Diphosphate + Phosphate + S-Adenosyl-L-methionine in the cytoplasm. Rxn0200, encoded by SCLAV0705.
- S-Adenosyl-L-methionine + Trans-Aconitate → S-Adenosyl-L-homocysteine + E-3-carboxy-2-pentenedioate 6-methyl ester in the cytoplasm. Rxn0391, encoded by SCLAV2251 or SCLAVp0511 or SCLAV0454 or SCLAV1626 or SCLAV5117 or SCLAVp0514.
- S-Adenosyl-L-methionine + 8-Amino-7-oxononanoate ⇌ 7,8-Diaminononanoate + S-Adenosyl-4-methylthio-2-oxobutanoate in the cytoplasm. Rxn0439, encoded by SCLAV0532.
- ATP C10H12N5O13P3 + CO2 + 7,8-Diaminononanoate → 3 H+ + ADP C10H12N5O10P2 + Phosphate + Dethiobiotin in the cytoplasm. Rxn0474, encoded by SCLAV0533.
- S-Adenosyl-L-methionine + Dethiobiotin + Sulfur → H+ + L-Methionine + 5'-Deoxyadenosine + Biotin in the cytoplasm. Rxn0455, encoded by SCLAV0531.
- Dethiobiotin + Sulfur ⇌ 2 H+ + Biotin in the cytoplasm. Rxn0813, encoded by SCLAV0531.
- Dethiobiotin + 2 Sulfur ⇌ Hydrogen sulfide + Biotin in the cytoplasm. Rxn0889, encoded by SCLAV0531.
- Hydrogen sulfide + O Acetyl L homoserine C6H11NO4 → H+ + Acetate + L-Homocysteine in the cytoplasm. Rxn0196, encoded by SCLAV5559.
- L-Serine + L-Homocysteine → H2O + L-Cystathionine in the cytoplasm. Rxn0198, encoded by SCLAV2199.
- H2O + L-Cystathionine → Ammonium + L-Cysteine + 2-Oxobutanoate in the cytoplasm. Rxn0199, encoded by SCLAV2869.
- H+ + Pyruvate + 2-Oxobutanoate → CO2 + (S)-2-Aceto-2-hydroxybutanoate in the cytoplasm. Rxn0164, encoded by SCLAV1934 or SCLAV4438 or SCLAV4439.
- H+ + NADPH + (S)-2-Aceto-2-hydroxybutanoate → NADP+ + (R)-2,3-Dihydroxy-3-methylpentanoate in the cytoplasm. Rxn0165, encoded by SCLAV4440.
- (R)-2,3-Dihydroxy-3-methylpentanoate → H2O + (S)-3-Methyl-2-oxopentanoate in the cytoplasm. Rxn0166, encoded by SCLAV1088 or SCLAV2367.
- L-Cysteine + O-Succinyl-L-homoserine → H+ + Succinate + L-Cystathionine in the cytoplasm. Rxn0186, encoded by SCLAV3851.
- Fumarate + FADH2 ⇌ Succinate + FAD in the cytoplasm. Rxn0812, encoded by SCLAV3769 or SCLAV3770 or SCLAV3771 or SCLAV3772 or SCLAV3969 or SCLAV3970.
- Fumarate + dhor_S ⇌ Succinate + Orotate C5H3N2O4 in the cytoplasm. Rxn0893, encoded by SCLAV0711.
- L-Cysteine + O Acetyl L homoserine C6H11NO4 → H+ + Acetate + L-Cystathionine in the cytoplasm. Rxn0194, encoded by SCLAV3851.
- ATP C10H12N5O13P3 + L-Cysteine + TRNA(Cys) → Diphosphate + AMP C10H12N5O7P + L-Cysteinyl-tRNA(Cys) in the cytoplasm. Rxn0472, encoded by SCLAV0887 or SCLAV3228.
- L-Cysteine + CTP C9H12N3O14P3 + D-4'-Phosphopantothenate → H+ + Diphosphate + CMP C9H12N3O8P + N-((R)-4-Phosphopantothenoyl)-L-cysteine in the cytoplasm. Rxn0701, encoded by SCLAV0706 or SCLAV5272.
- H+ + N-((R)-4-Phosphopantothenoyl)-L-cysteine → CO2 + Pantetheine 4'-phosphate in the cytoplasm. Rxn0699, encoded by SCLAV0706 or SCLAV5272.
- ATP C10H12N5O13P3 + H+ + Pantetheine 4'-phosphate → Diphosphate + Dephospho-CoA in the cytoplasm. Rxn0339, encoded by SCLAV4517.
- ATP C10H12N5O13P3 + Dephospho-CoA → H+ + ADP C10H12N5O10P2 + CoA in the cytoplasm. Rxn0340, encoded by SCLAV1183 or SCLAV1186.
- Glycerol 3-phosphate + CDP-1,2-dioctadec-11-enoylglycerol ⇌ H+ + CMP C9H12N3O8P + Phosphatidylglycerophosphate (dioctadec-11-enoyl, n-C18:1) in the cytoplasm. Rxn0298, encoded by SCLAV0621 or SCLAV0758 or SCLAV4642.
- H2O + CMP C9H12N3O8P → Phosphate + Cytidine in the cytoplasm. Rxn0644, encoded by SCLAV3178.
- H+ + H2O + Cytidine → Ammonium + Uridine in the cytoplasm. Rxn0815, encoded by SCLAV3796.
- H2O + Phosphatidylglycerophosphate (dioctadec-11-enoyl, n-C18:1) → Phosphate + Phosphatidylglycerol (dioctadec-11-enoyl, n-C18:1) in the cytoplasm. Rxn0687, no gene assigned.
- 2 S-Adenosyl-L-methionine + Phosphatidylglycerol (dioctadec-11-enoyl, n-C18:1) → 2 H+ + 2 S-Adenosyl-L-homocysteine + Cyclopropane phosphatidylglycerol (dioctadec-11,12-cyclo-anoyl, n-C18:0 cyclo) in the cytoplasm. Rxn0461, encoded by SCLAV2209 or SCLAVp1265.
- CDP-1,2-dioctadec-11-enoylglycerol + Phosphatidylglycerol (dioctadec-11-enoyl, n-C18:1) → CMP C9H12N3O8P + Cardiolipin (tetraoctadec-11-enoyl, n-C18:1) in the cytoplasm. Rxn0943, no gene assigned.
- 1.089 Phosphatidylethanolamine (dioctadec-11-enoyl, n-C18:1) + 0.25 Phosphatidylglycerol (dioctadec-11-enoyl, n-C18:1) + 0.052 Cardiolipin (tetraoctadec-11-enoyl, n-C18:1) → PHOSPHOLIPID in the cytoplasm. Rxn0953, no gene assigned.
- 40.3879 ATP C10H12N5O13P3 + 29.993 H2O + 0.524 L-Glutamate + 0.747 L-Arginine + 0.293 L-Isoleucine + 0.954 L-Leucine + 0.779 L-Valine + 0.555 L-Aspartate + 0.886 Glycine + 0.583 L-Threonine + 0.491 L-Serine + 0.076 L-Cysteine + 0.22 L-Histidine + 0.198 L-Tyrosine + 0.255 L-Phenylalanine + 0.266 L-Glutamine + 0.57 L-Proline + 0.169 L-Asparagine + 0.215 L-Lysine + 0.169 L-Methionine + 1.255 L-Alanine + 0.144 L-Tryptophan → 40.3879 ADP C10H12N5O10P2 + 40.353 Phosphate + Protein in the cytoplasm. Rxn0950, encoded by SCLAV0731 and SCLAV3517 and SCLAV3013 and SCLAV0887 and SCLAV3228 and SCLAV0701 and SCLAV4498 and SCLAV0738 and SCLAV2287 and SCLAV1285 and SCLAV1744 and SCLAV3017 and SCLAV2681 and SCLAV0819 and SCLAV0820 and SCLAV4595 and SCLAV2841 and SCLAV0764 and SCLAV2358 and SCLAV3758 and SCLAV1031 and SCLAV1782 and SCLAV1698.
- 3 ATP C10H12N5O13P3 + H2O + L-Valine + L-Cysteine + 2aadp → 3 Diphosphate + 3 AMP C10H12N5O7P + ACV in the cytoplasm. Rxn0969, encoded by SCLAV4200.
- O2 + ACV → 2 H2O + isopenicillin in the cytoplasm. Rxn0970, encoded by SCLAV4199.
- H2O + Acyl-CoA + isopenicillin → CoA + 2aadp + penicillin in the cytoplasm. Rxn0971, encoded by SCLAV1518.
- L-Lysine + 2 Oxoadipate C6H6O5 ⇌ 2aadp + ampsal in the cytoplasm. Rxn0901, encoded by SCLAV0222 or SCLAV3756.
- 2-Oxoglutarate + L-Lysine ⇌ L-Glutamate + ampsal in the cytoplasm. Rxn0900, encoded by SCLAV4201.
- H2O + NADP+ + ampsal → H+ + NADPH + 2aadp in the cytoplasm. Rxn0902, no gene assigned.
- L-Glutamate + 3-(Imidazol-4-yl)-2-oxopropyl phosphate → 2-Oxoglutarate + L-Histidinol phosphate in the cytoplasm. Rxn0207, encoded by SCLAV1070 or SCLAV1261 or SCLAV2859.
- H+ + 2-Oxoglutarate + Lipoamide C8H15NOS2 ⇌ CO2 + S Succinyldihydrolipoamide C12H20NO4S2 in the cytoplasm. Rxn0765, encoded by SCLAV4132 and SCLAV1398 and SCLAV3827.
- CoA + S Succinyldihydrolipoamide C12H20NO4S2 → Dihydrolipoamide C8H17NOS2 + Succinyl-CoA in the cytoplasm. Rxn0098, encoded by SCLAV1399 or SCLAVp1444.
- H2O + Succinyl-CoA + 2,3,4,5-Tetrahydrodipicolinate → CoA + N-Succinyl-2-L-amino-6-oxoheptanedioate in the cytoplasm. Rxn0181, encoded by SCLAV1115.
- CoA + 3-Oxoadipyl-CoA ⇌ Acetyl-CoA + Succinyl-CoA in the cytoplasm. Rxn0859, encoded by SCLAV1544 or SCLAV4845.
- Acetyl-CoA + D-Glucosamine 1-phosphate → H+ + CoA + N-Acetyl-D-glucosamine 1-phosphate in the cytoplasm. Rxn0546, encoded by SCLAV2243.
- H+ + UTP C9H11N2O15P3 + N-Acetyl-D-glucosamine 1-phosphate → Diphosphate + UDP-N-acetyl-D-glucosamine in the cytoplasm. Rxn0738, encoded by SCLAV2243.
- Phosphoenolpyruvate + UDP-N-acetyl-D-glucosamine → Phosphate + UDP-N-acetyl-3-O-(1-carboxyvinyl)-D-glucosamine in the cytoplasm. Rxn0317, encoded by SCLAV2064 or SCLAV4825.
- H+ + NADPH + UDP-N-acetyl-3-O-(1-carboxyvinyl)-D-glucosamine → NADP+ + UDP-N-acetylmuramate in the cytoplasm. Rxn0318, encoded by SCLAV3620.
- ATP C10H12N5O13P3 + L-Alanine + UDP-N-acetylmuramate → H+ + ADP C10H12N5O10P2 + Phosphate + UDP-N-acetylmuramoyl-L-alanine in the cytoplasm. Rxn0741, encoded by SCLAV4868.
- ATP C10H12N5O13P3 + D-Glutamate + UDP-N-acetylmuramoyl-L-alanine → H+ + ADP C10H12N5O10P2 + Phosphate + UDP-N-acetylmuramoyl-L-alanyl-D-glutamate in the cytoplasm. Rxn0740, encoded by SCLAV1297.
- ATP C10H12N5O13P3 + 26dap_M + UDP-N-acetylmuramoyl-L-alanyl-D-glutamate → H+ + ADP C10H12N5O10P2 + Phosphate + UDP-N-acetylmuramoyl-L-alanyl-D-gamma-glutamyl-meso-2,6-diaminopimelate in the cytoplasm. Rxn0734, encoded by SCLAV1300.
- ATP C10H12N5O13P3 + D-Alanyl-D-alanine + UDP-N-acetylmuramoyl-L-alanyl-D-gamma-glutamyl-meso-2,6-diaminopimelate → H+ + ADP C10H12N5O10P2 + Phosphate + UDP-N-acetylmuramoyl-L-alanyl-D-glutamyl-meso-2,6-diaminopimeloyl-D-alanyl-D-alanine in the cytoplasm. Rxn0747, encoded by SCLAV1299.
- UDP-N-acetylmuramoyl-L-alanyl-D-glutamyl-meso-2,6-diaminopimeloyl-D-alanyl-D-alanine + Undecaprenyl phosphate → UMP C9H11N2O9P + Undecaprenyl-diphospho-N-acetylmuramoyl-L-alanyl-D-glutamyl-meso-2,6-diaminopimeloyl-D-alanyl-D-alanine in the cytoplasm. Rxn0674, encoded by SCLAV1286 or SCLAV1298.
- UDP-N-acetyl-D-glucosamine + Undecaprenyl-diphospho-N-acetylmuramoyl-L-alanyl-D-glutamyl-meso-2,6-diaminopimeloyl-D-alanyl-D-alanine → H+ + UDP C9H11N2O12P2 + Undecaprenyl-diphospho-N-acetylmuramoyl-(N-acetylglucosamine)-L-ala-D-glu-meso-2,6-diaminopimeloyl-D-ala-D-ala in the cytoplasm. Rxn0739, encoded by SCLAV1295.
- Reduced thioredoxin + UDP C9H11N2O12P2 → H2O + Oxidized thioredoxin + DUDP C9H11N2O11P2 in the cytoplasm. Rxn0264, encoded by SCLAV4088 or SCLAV4089 or SCLAV4684.
- ATP C10H12N5O13P3 + DUDP C9H11N2O11P2 ⇌ ADP C10H12N5O10P2 + DUTP C9H11N2O14P3 in the cytoplasm. Rxn0262, encoded by SCLAV1778 or SCLAV1882 or SCLAV3080.
- H2O + DUTP C9H11N2O14P3 → H+ + Diphosphate + DUMP C9H11N2O8P in the cytoplasm. Rxn0240, encoded by SCLAV4782.
- H2O + DUMP C9H11N2O8P → Phosphate + Deoxyuridine in the cytoplasm. Rxn0638, encoded by SCLAV3178.
- ATP C10H12N5O13P3 + Deoxyuridine → H+ + ADP C10H12N5O10P2 + DUMP C9H11N2O8P in the cytoplasm. Rxn0246, encoded by SCLAV4716.
- ATP C10H12N5O13P3 + DUMP C9H11N2O8P ⇌ ADP C10H12N5O10P2 + DUDP C9H11N2O11P2 in the cytoplasm. Rxn0752, no gene assigned.
- Phosphate + Deoxyuridine ⇌ 2-Deoxy-D-ribose 1-phosphate + Uracil in the cytoplasm. Rxn0247, encoded by SCLAV3825.
- Phosphate + Deoxyinosine ⇌ 2-Deoxy-D-ribose 1-phosphate + Hypoxanthine in the cytoplasm. Rxn0269, encoded by SCLAV3825.
- Phosphate + Deoxyguanosine ⇌ 2-Deoxy-D-ribose 1-phosphate + Guanine in the cytoplasm. Rxn0271, encoded by SCLAV3825.
- 5-Phospho-alpha-D-ribose 1-diphosphate + Guanine → Diphosphate + GMP C10H12N5O8P in the cytoplasm. Rxn0266, encoded by SCLAV2414.
- DATP C10H12N5O12P3 + GMP C10H12N5O8P ⇌ GDP C10H12N5O11P2 + DADP C10H12N5O9P2 in the cytoplasm. Rxn0261, encoded by SCLAV0708.
- ATP C10H12N5O13P3 + DADP C10H12N5O9P2 ⇌ ADP C10H12N5O10P2 + DATP C10H12N5O12P3 in the cytoplasm. Rxn0285, encoded by SCLAV1778 or SCLAV1882 or SCLAV3080.
- H2O + DATP C10H12N5O12P3 → H+ + Diphosphate + DAMP C10H12N5O6P in the cytoplasm. Rxn0659, encoded by SCLAV2219.
- ATP C10H12N5O13P3 + DAMP C10H12N5O6P ⇌ ADP C10H12N5O10P2 + DADP C10H12N5O9P2 in the cytoplasm. Rxn0473, encoded by SCLAV3658.
- H2O + DAMP C10H12N5O6P → Phosphate + Deoxyadenosine in the cytoplasm. Rxn0646, encoded by SCLAV3178.
- H+ + H2O + Deoxyadenosine → Ammonium + Deoxyinosine in the cytoplasm. Rxn0277, encoded by SCLAV1721 or SCLAV3621 or SCLAV3807 or SCLAV4573 or SCLAV5078.
- ATP C10H12N5O13P3 + GMP C10H12N5O8P ⇌ ADP C10H12N5O10P2 + GDP C10H12N5O11P2 in the cytoplasm. Rxn0288, encoded by SCLAV0708.
- H2O + GMP C10H12N5O8P → Phosphate + Guanosine in the cytoplasm. Rxn0649, encoded by SCLAV3178.
- Guanine + Alpha-D-Ribose 1-phosphate ⇌ Phosphate + Guanosine in the cytoplasm. Rxn0274, encoded by SCLAV3825.
- H2O + Guanosine → D-Ribose + Guanine in the cytoplasm. Rxn0805, encoded by SCLAV0522 or SCLAV0523 or SCLAV0524 or SCLAV4473 or SCLAV4474.
- H+ + H2O + Guanine → Ammonium + Xanthine in the cytoplasm. Rxn0570, encoded by SCLAV0098 or SCLAV3530 or SCLAV4994.
- 5-Phospho-alpha-D-ribose 1-diphosphate + Xanthine → Diphosphate + Xanthosine 5'-phosphate in the cytoplasm. Rxn0268, encoded by SCLAV2414.
- ATP C10H12N5O13P3 + H2O + L-Glutamine + Xanthosine 5'-phosphate → 2 H+ + Diphosphate + L-Glutamate + AMP C10H12N5O7P + GMP C10H12N5O8P in the cytoplasm. Rxn0287, encoded by SCLAV3712.
- D-Glutamate ⇌ L-Glutamate in the cytoplasm. Rxn0312, encoded by SCLAV0267.
- ATP C10H12N5O13P3 + L-Glutamate + Dihydropteroate → H+ + ADP C10H12N5O10P2 + Phosphate + 7,8-Dihydrofolate in the cytoplasm. Rxn0349, encoded by SCLAV1780 or SCLAVp1539.
- H+ + NADPH + 7,8-Dihydrofolate ⇌ NADP+ + 5,6,7,8-Tetrahydrofolate in the cytoplasm. Rxn0930, encoded by SCLAV4109 or SCLAVp0843 or SCLAV5011.
- 10-Formyltetrahydrofolate + 5-Amino-1-(5-Phospho-D-ribosyl)imidazole-4-carboxamide ⇌ 5,6,7,8-Tetrahydrofolate + 5-Formamido-1-(5-phospho-D-ribosyl)imidazole-4-carboxamide in the cytoplasm. Rxn0256, encoded by SCLAV3736.
- 5-Formamido-1-(5-phospho-D-ribosyl)imidazole-4-carboxamide ⇌ H2O + IMP C10H11N4O8P in the cytoplasm. Rxn0257, encoded by SCLAV3736.
- GTP C10H12N5O14P3 + L-Aspartate + IMP C10H11N4O8P → 2 H+ + Phosphate + GDP C10H12N5O11P2 + N6-(1,2-Dicarboxyethyl)-AMP in the cytoplasm. Rxn0283, encoded by SCLAV2620.
- N6-(1,2-Dicarboxyethyl)-AMP ⇌ AMP C10H12N5O7P + Fumarate in the cytoplasm. Rxn0399, encoded by SCLAV0540.
- N(omega)-(L-Arginino)succinate ⇌ L-Arginine + Fumarate in the cytoplasm. Rxn0158, encoded by SCLAV0795 or SCLAV5702 or SCLAVp0286.
- H2O + L-Arginine → Ammonium + L-Citrulline in the cytoplasm. Rxn0024, encoded by SCLAV4814.
- L Ornithine C5H13N2O2 + Carbamoyl phosphate ⇌ H+ + L-Citrulline + Phosphate in the cytoplasm. Rxn0026, encoded by SCLAV4815 or SCLAVp0288.
- ATP C10H12N5O13P3 + L-Citrulline + L-Aspartate ⇌ H+ + Diphosphate + AMP C10H12N5O7P + N(omega)-(L-Arginino)succinate in the cytoplasm. Rxn0157, encoded by SCLAV0796.
- ATP C10H12N5O13P3 + L-Arginine + TRNA(Arg) → Diphosphate + AMP C10H12N5O7P + L-Arginyl-tRNA(Arg) in the cytoplasm. Rxn0446, encoded by SCLAV3517 or SCLAV4248.
- H2O + L-Arginine → L Ornithine C5H13N2O2 + Urea CH4N2O in the cytoplasm. Rxn0764, encoded by SCLAV0183 or SCLAV1935.
- L Ornithine C5H13N2O2 + 2 Oxoadipate C6H6O5 → L-Glutamate 5-semialdehyde + 2aadp in the cytoplasm. Rxn0837, encoded by SCLAV0222 or SCLAV3756.
- 2 H+ + H2O + Urea CH4N2O → CO2 + 2 Ammonium in the cytoplasm. Rxn0027, encoded by SCLAV0522 or SCLAV0523 or SCLAV0524 or SCLAV4473 or SCLAV4474.
- H2O + Allantoate ⇌ Urea CH4N2O + (-)-Ureidoglycolate in the cytoplasm. Rxn0279, encoded by SCLAV5010.
- L-Arginine + Glyceraldehyde 3-phosphate → H+ + Phosphate + cea in the cytoplasm. Rxn0961, encoded by SCLAV4197 or SCLAVp1074.
- ATP C10H12N5O13P3 + cea → 2 H+ + Diphosphate + AMP C10H12N5O7P + dgpa in the cytoplasm. Rxn0962, encoded by SCLAV4196.
- 2-Oxoglutarate + O2 + dgpa → CO2 + Succinate + gpca in the cytoplasm. Rxn0963, encoded by SCLAV2925 or SCLAV4194.
- H2O + gpca → Urea CH4N2O + pclavaminate in the cytoplasm. Rxn0964, encoded by SCLAV4195.
- 2-Oxoglutarate + O2 + pclavaminate → H2O + CO2 + Succinate + dclavaminate in the cytoplasm. Rxn0965, encoded by SCLAV2925 or SCLAV4194.
- 2-Oxoglutarate + O2 + dclavaminate → H2O + CO2 + Succinate + clavaminate in the cytoplasm. Rxn0966, encoded by SCLAV2925 or SCLAV4194.
- clavaminate → clavaldehyde in the cytoplasm. Rxn0967, encoded by SCLAV4181.
- H+ + NADPH + clavaldehyde → NADP+ + clavulanate in the cytoplasm. Rxn0968, encoded by SCLAV4190.
- clavaminate → 2_camelidiclavam in the cytoplasm. clavam5S 1, encoded by SCLAV2922.
- 2_camelidiclavam → 2_foxmclavam in the cytoplasm. clavam5S 2, encoded by SCLAV2923 or SCLAV2928.
- 2_foxmclavam → 2_hdxmclavam in the cytoplasm. clavam5S 3, no gene assigned.
- 2_hdxmclavam → clavam2carb in the cytoplasm. clavam5S 4, no gene assigned.
- Glycine + 2_hdxmclavam → 8_hdxalaclavam in the cytoplasm. clavam5S 5, encoded by SCLAV2803.
- 8_hdxalaclavam → alaclavam in the cytoplasm. clavam5S 6, encoded by SCLAV2803.
- L-Aspartate + Fumarate → H+ + Succinate + Iminoaspartate in the cytoplasm. Rxn0319, encoded by SCLAV2394.
- (S)-2-[5-Amino-1-(5-phospho-D-ribosyl)imidazole-4-carboxamido]succinate ⇌ Fumarate + 5-Amino-1-(5-Phospho-D-ribosyl)imidazole-4-carboxamide in the cytoplasm. Rxn0400, encoded by SCLAV0540.
- NAD+ + H2O + IMP C10H11N4O8P → H+ + NADH + Xanthosine 5'-phosphate in the cytoplasm. Rxn0286, encoded by SCLAV0692 or SCLAV3701 or SCLAV3702.
- H2O + Xanthosine 5'-phosphate → Phosphate + Xanthosine in the cytoplasm. Rxn0639, encoded by SCLAV3178.
- Xanthine + Alpha-D-Ribose 1-phosphate ⇌ Phosphate + Xanthosine in the cytoplasm. Rxn0275, encoded by SCLAV3825.
- H2O + IMP C10H11N4O8P → Phosphate + Inosine in the cytoplasm. Rxn0640, encoded by SCLAV3178.
- ATP C10H12N5O13P3 + L-Glutamate + 5,6,7,8-Tetrahydrofolate ⇌ H+ + ADP C10H12N5O10P2 + Phosphate + Tetrahydrofolyl Glu 2 C24H27N8O9 in the cytoplasm. Rxn0350, encoded by SCLAV1780 or SCLAVp1539.
- NAD+ + Glycine + 5,6,7,8-Tetrahydrofolate → NADH + CO2 + Ammonium + 5,10-Methylenetetrahydrofolate in the cytoplasm. Rxn0562, encoded by SCLAV4401 and SCLAV0609 and SCLAV1398 and SCLAV3827.
- NADP+ + 5,10-Methylenetetrahydrofolate ⇌ NADPH + 5,10-Methenyltetrahydrofolate in the cytoplasm. Rxn0140, encoded by SCLAV3739.
- H2O + 5,10-Methenyltetrahydrofolate ⇌ H+ + 10-Formyltetrahydrofolate in the cytoplasm. Rxn0141, encoded by SCLAV3739.
- 10-Formyltetrahydrofolate + L-Methionyl-tRNA (Met) → H+ + 5,6,7,8-Tetrahydrofolate + N-Formylmethionyl-tRNA in the cytoplasm. Rxn0542, encoded by SCLAV0701.
- ATP C10H12N5O13P3 + 5,6,7,8-Tetrahydrofolate + Formate ⇌ ADP C10H12N5O10P2 + Phosphate + 10-Formyltetrahydrofolate in the cytoplasm. Rxn0788, encoded by SCLAV3739.
- H2O + 10-Formyltetrahydrofolate → H+ + 5,6,7,8-Tetrahydrofolate + Formate in the cytoplasm. Rxn0545, encoded by SCLAV3426.
- 5,6,7,8-Tetrahydrofolate + S aminomethyldihydrolipoamide C9H21N2OS2 → Ammonium + Dihydrolipoamide C8H17NOS2 + 5,10-Methylenetetrahydrofolate in the cytoplasm. Rxn0793, encoded by SCLAV4401 and SCLAV0609 and SCLAV1398 and SCLAV3827.
- 2 H+ + NADH + 5,10-Methylenetetrahydrofolate → NAD+ + 5-Methyltetrahydrofolate in the cytoplasm. Rxn0142, encoded by SCLAV1318 or SCLAVp0932.
- H2O + 3-Methyl-2-oxobutanoate + 5,10-Methylenetetrahydrofolate → 5,6,7,8-Tetrahydrofolate + 2-Dehydropantoate in the cytoplasm. Rxn0337, encoded by SCLAV1482.
- H+ + NADPH + 2-Dehydropantoate → NADP+ + pant_R in the cytoplasm. Rxn0482, encoded by SCLAV4440.
- ATP C10H12N5O13P3 + Beta-Alanine + pant_R → H+ + Diphosphate + AMP C10H12N5O7P + pnto_R in the cytoplasm. Rxn0673, encoded by SCLAV2395.
- ATP C10H12N5O13P3 + pnto_R → H+ + ADP C10H12N5O10P2 + D-4'-Phosphopantothenate in the cytoplasm. Rxn0338, encoded by SCLAV2392 or SCLAV3672.
- 5,6,7,8-Tetrahydrofolate + L-Methionine → 5-Methyltetrahydrofolate + L-Homocysteine in the cytoplasm. Rxn0798, encoded by SCLAV5639 or SCLAVp0930 or SCLAVp1324 or SCLAV0875.
- L-Homocysteine + S-Adenosyl-L-methionine → H+ + L-Methionine + S-Adenosyl-L-homocysteine in the cytoplasm. Rxn0580, encoded by SCLAV4809.
- ATP C10H12N5O13P3 + L-Methionine + TRNA(Met) → Diphosphate + AMP C10H12N5O7P + L-Methionyl-tRNA (Met) in the cytoplasm. Rxn0623, encoded by SCLAV2681 or SCLAV3017.
- 10-Formyltetrahydrofolate + L-Methionyl-tRNA (Met) → 5,6,7,8-Tetrahydrofolate + N-Formylmethionyl-tRNA in the cytoplasm. Rxn0871, encoded by SCLAV0701.
- H2O + O2 + L-Methionine → Ammonium + Hydrogen peroxide + 4-Methylthio-2-oxobutanoate in the cytoplasm. Rxn0884, encoded by SCLAVp1117 or SCLAV0688.
- L-Homocysteine + S-Methyl-L-methionine → H+ + 2 L-Methionine in the cytoplasm. Rxn0581, encoded by SCLAV4809.
- H+ + NADPH + 5,10-Methylenetetrahydrofolate → NADP+ + 5-Methyltetrahydrofolate in the cytoplasm. Rxn0786, encoded by SCLAV1318 or SCLAVp0932.
- 2 H+ + NADPH + 5,10-Methylenetetrahydrofolate → NADP+ + 5-Methyltetrahydrofolate in the cytoplasm. Rxn0872, encoded by SCLAV1318 or SCLAVp0932.
- H2O + 5,10-Methenyltetrahydrofolate → H+ + 5 Formyltetrahydrofolate in the cytoplasm. Rxn0787, encoded by SCLAV4401 and SCLAV0609 and SCLAV1398 and SCLAV3827.
- ATP C10H12N5O13P3 + L-Glutamate + Putrescine → H+ + ADP C10H12N5O10P2 + Phosphate + Gamma-glutamyl-putrescine in the cytoplasm. Rxn0551, encoded by SCLAV0834 or SCLAV1416 or SCLAV1431 or SCLAV1473 or SCLAV4796 or SCLAVp1452.
- ATP C10H12N5O13P3 + L-Glutamate + TRNA (Glu) → Diphosphate + AMP C10H12N5O7P + L-Glutamyl-tRNA(Glu) in the cytoplasm. Rxn0560, encoded by SCLAV4498.
- H+ + NADPH + L-Glutamyl-tRNA(Glu) → NADP+ + L-Glutamate 1-semialdehyde + TRNA (Glu) in the cytoplasm. Rxn0559, encoded by SCLAV2345.
- L-Glutamate 1-semialdehyde ⇌ 5-Amino-4-oxopentanoate in the cytoplasm. Rxn0548, encoded by SCLAV3538 or SCLAV5663.
- 2 5-Amino-4-oxopentanoate → H+ + 2 H2O + Porphobilinogen in the cytoplasm. Rxn0698, encoded by SCLAV3512 or SCLAV4339 or SCLAV4340.
- H2O + 4 Porphobilinogen → 4 Ammonium + Hydroxymethylbilane in the cytoplasm. Rxn0585, encoded by SCLAV1424 or SCLAV2344 or SCLAV4341.
- Hydroxymethylbilane → H2O + Uroporphyrinogen III in the cytoplasm. Rxn0984, encoded by SCLAV2343.
- 2 S-Adenosyl-L-methionine + Uroporphyrinogen III → H+ + 2 S-Adenosyl-L-homocysteine + Sirohydrochlorin in the cytoplasm. Rxn0750, encoded by SCLAV2343.
- Sirohydrochlorin + Fe2+ → 3 H+ + Siroheme C42H36FeN4O16 in the cytoplasm. Rxn0716, encoded by SCLAV2343.
- CO2 + Sirohydrochlorin → 2 H+ + coscl in the cytoplasm. Rxn0986, no gene assigned.
- S-Adenosyl-L-methionine + coscl → S-Adenosyl-L-homocysteine + coprec3 in the cytoplasm. Rxn0987, no gene assigned.
- S-Adenosyl-L-methionine + coprec3 → S-Adenosyl-L-homocysteine + coprec4 in the cytoplasm. Rxn0988, encoded by SCLAV1068 or SCLAV2598.
- S-Adenosyl-L-methionine + coprec4 → S-Adenosyl-L-homocysteine + coprec6A in the cytoplasm. Rxn0989, encoded by SCLAV2600.
- H+ + NADPH + coprec6A → NADP+ + S-Adenosyl-L-homocysteine + coprec6B in the cytoplasm. Rxn0990, encoded by SCLAV2601.
- S-Adenosyl-L-methionine + coprec6B → S-Adenosyl-L-homocysteine + coprec7 in the cytoplasm. Rxn0991, no gene assigned.
- S-Adenosyl-L-methionine + coprec7 → CO2 + S-Adenosyl-L-homocysteine + coprec8 in the cytoplasm. Rxn0992, encoded by SCLAV0781.
- coprec8 → cobyrinate in the cytoplasm. Rxn0993, encoded by SCLAV2597.
- 2 ATP C10H12N5O13P3 + 2 H2O + 2 L-Glutamine + cobyrinate → 2 ADP C10H12N5O10P2 + 2 L-Glutamate + 2 Phosphate + cIIyda in the cytoplasm. Rxn0994, no gene assigned.
- Reduced FMN + 2 cIIyda → 2 H+ + FMN C17H19N4O9P + 2 cIyda in the cytoplasm. Rxn1005, no gene assigned.
- ATP C10H12N5O13P3 + cIyda → Inorganic triphosphate + acd in the cytoplasm. Rxn1006, encoded by SCLAV1065.
- 4 ATP C10H12N5O13P3 + 4 H2O + 4 L-Glutamine + acd → 4 ADP C10H12N5O10P2 + 4 L-Glutamate + 4 Phosphate + ach in the cytoplasm. Rxn1007, encoded by SCLAV1063.